MNXR105745: Y+LAT2 Utilized transport

Reaction: L-alanine (MNXM1105732) [side 1] + L-proline (MNXM114) [side 2] + Na(+) (MNXM27) [side 2] = L-alanine (MNXM1105732) [side 2] + L-proline (MNXM114) [side 1] + Na(+) (MNXM27) [side 1]
Mass and charge balanced. Transport between compartments.
Compounds:
- L-alanine (MNXM1105732; chebi:57972), C3H7NO2, charge 0, SMILES C[C@H]([NH3+])C(=O)[O-]
- L-proline (MNXM114; chebi:60039), C5H9NO2, charge 0, SMILES O=C([O-])[C@@H]1CCC[NH2+]1
- Na(+) (MNXM27; chebi:29101), Na, charge 1, SMILES [Na+]

The same reaction in each source database:
- BiGG r1823 (Y+LAT2 Utilized transport): Sodium [cytosol] + L-Proline [cytosol] + L-Alanine [extracellular] = L-Alanine [cytosol] + Sodium [extracellular] + L-Proline [extracellular]
- VMH r1823: Sodium [extracellular] + L-alanine [cytosol] + L-proline [extracellular] => Sodium [cytosol] + L-alanine [extracellular] + L-proline [cytosol]
